Fluorometholone
Homo sapiens, Comparative Toxicogenomics Database, MeSH D005469

Interactions in context:
- Fluorometholone inhibits the reaction [Glucose results in decreased phosphorylation of AKT1 protein] (PMID 35264022)
- Fluorometholone inhibits the reaction [Glucose results in increased activity of CASP3 protein] (PMID 35264022)
- Fluorometholone inhibits the reaction [Glucose results in increased expression of CDKN1A protein] (PMID 35264022)
- Fluorometholone inhibits the reaction [Glucose results in increased expression of CXCL8 mRNA] (PMID 35264022)
- Fluorometholone inhibits the reaction [Glucose results in increased secretion of CXCL8 protein] (PMID 35264022)
- Fluorometholone inhibits the reaction [Glucose results in increased expression of F3 mRNA] (PMID 35264022)
- Fluorometholone inhibits the reaction [Glucose results in increased expression of F3 protein] (PMID 35264022)
- 2-(4-morpholinyl)-8-phenyl-4H-1-benzopyran-4-one inhibits the reaction [Fluorometholone inhibits the reaction [Glucose results in increased activity of GLB1 protein]] (PMID 35264022)
- Fluorometholone inhibits the reaction [Glucose results in increased activity of GLB1 protein] (PMID 35264022)
- Fluorometholone inhibits the reaction [Glucose results in increased expression of IL6 mRNA] (PMID 35264022)
- Fluorometholone inhibits the reaction [Glucose results in increased secretion of IL6 protein] (PMID 35264022)
- Fluorometholone inhibits the reaction [Glucose results in increased expression of RB1 protein] (PMID 35264022)
- Fluorometholone inhibits the reaction [SLC22A2 protein results in increased uptake of 4-(4-dimethylaminostyryl)-1-methylpyridinium] (PMID 21599003)
- Fluorometholone inhibits the reaction [Glucose results in decreased activity of TERT protein] (PMID 35264022)
- Fluorometholone inhibits the reaction [Glucose results in increased expression of TNF mRNA] (PMID 35264022)
- Fluorometholone inhibits the reaction [Glucose results in increased secretion of TNF protein] (PMID 35264022)
- 2-(4-morpholinyl)-8-phenyl-4H-1-benzopyran-4-one inhibits the reaction [Fluorometholone inhibits the reaction [Glucose results in increased expression of TP53 protein]] (PMID 35264022)
- Fluorometholone inhibits the reaction [Glucose results in increased expression of TP53 protein] (PMID 35264022)
- Fluorometholone inhibits the reaction [Glucose results in increased expression of VEGFA mRNA] (PMID 35264022)
- Fluorometholone inhibits the reaction [Glucose results in increased expression of VEGFA protein] (PMID 35264022)

Effects on cell and tissue processes:
- 2-(4-morpholinyl)-8-phenyl-4H-1-benzopyran-4-one inhibits the reaction [Fluorometholone inhibits the reaction [[Glucose results in increased cellular senescence] which results in increased activity of GLB1 protein]], in Retina, Endothelial Cells, Cells, Cultured (PMID 35264022)
- Fluorometholone inhibits the reaction [[Glucose results in increased cellular senescence] which results in decreased activity of TERT protein], in Retina, Endothelial Cells, Cells, Cultured (PMID 35264022)
- Fluorometholone inhibits the reaction [[Glucose results in increased cellular senescence] which results in increased activity of GLB1 protein], in Retina, Endothelial Cells, Cells, Cultured (PMID 35264022)
- Fluorometholone inhibits the reaction [[Glucose results in increased detection of oxidative stress] which results in increased abundance of Reactive Oxygen Species], in Retina, Endothelial Cells, Cells, Cultured, Intracellular Space (PMID 35264022)
- Fluorometholone inhibits the reaction [[Glucose affects reactive oxygen species metabolic process] which results in increased abundance of Reactive Oxygen Species], in Retina, Endothelial Cells, Cells, Cultured, Intracellular Space (PMID 35264022)
